DMK-10 (cpd25917) in ModelSEED biochemistry

formula C60H86O2, charge 0, mass 838.0; SMILES CC(C)=CCC/C(C)=C/CC/C(C)=C/CC/C(C)=C/CC/C(C)=C/CC/C(C)=C/CC/C(C)=C/CC/C(C)=C/CC/C(C)=C/CC/C(C)=C/CC1=CC(=O)c2ccccc2C1=O; InChIKey SPQBMHDFIQQHCM-ALCXCGRTSA-N

Synonyms: 2-demethylmenaquinone-10; demethylmenaquinone-10

MetaCyc CPD-9968

Formed in:
- Acceptor + DMKH2-10 <=> DMK-10 + Donor-H2 (rxn21453)
Consumed in:
- NADPH + H+ + DMK-10 <=> NADP + DMKH2-10 (rxn36802, EC 1.6.5.2)
- NADH + H+ + DMK-10 <=> NAD + DMKH2-10 (rxn36803, EC 1.6.5.2)